N(7)-methylguanine-tRNA biosynthesis in Staphylococcus aureus (strain JH9)

Class: tRNA modification

Member: tRNA (guanine-N(7)-)-methyltransferase, gene trmB (SaurJH9_1803), UniProt A5ITS0, EC 2.1.1.33
  guanosine(46) in tRNA + S-adenosyl-L-methionine = N(7)-methylguanosine(46) in tRNA + S-adenosyl-L-homocysteine [RHEA:42708]
  Evidence for the pathway: by sequence model
